Activation of the smoothened signaling pathway by SHH, which relieves SMO inhibition by PTCH1 (Human).
GO-CAM causal activity model. Organism: Homo sapiens.
Gene products: GNAI1, PTCH1, SHH, SMO

Activities:
1. morphogen activity, enabled by SHH [PMID 29995851]
   occurs in: extracellular region [PMID 35231446]
   part of: smoothened signaling pathway [PMID 29995851]
   directly negatively regulates (-) step 2 (PTCH1 intramembrane lipid carrier activity) [PMID 29995851]

2. intramembrane lipid carrier activity, enabled by PTCH1 [PMID 37611095]
   cholesterol (located in external side of plasma membrane) => cholesterol (located in cytoplasmic side of plasma membrane) [PMID 37611095]
   occurs in: non-motile cilium membrane [GO_REF:0000024]
   part of: negative regulation of smoothened signaling pathway [PMID 37611095]
   removes input for (-) step 3 (SMO G protein-coupled receptor activity) [PMID 37611095]

3. G protein-coupled receptor activity, enabled by SMO [PMID 31168089]
   input: GNAI1 [PMID 31168089]
   occurs in: non-motile cilium membrane [PMID 22072986]
   part of: smoothened signaling pathway [PMID 31168089]
   small-molecule activator (+): cholesterol (located in external side of plasma membrane)
   directly positively regulates (+) step 4 (GNAI1 G protein activity) [PMID 31168089]

4. G protein activity, enabled by GNAI1 [PMID 33762731]
   occurs in: cytoplasmic side of plasma membrane [PMID 12135370]
   part of: adenylate cyclase-inhibiting G protein-coupled receptor signaling pathway [PMID 34239069]
Other statements:
- external side of plasma membrane